Caption: Model for gadolinium induced fibrosis. Direct effects on fibroblastic cells and indirect effects mediated via monocytes increase the numbers of collagen producing cells in lesional skin, increased procollagen production and modulation of the major enzyme/enzyme inhibitor pathway that regulate collagen turnover
Paper: Balanced regulation of the CCN family of matricellular proteins: a novel approach to the prevention and treatment of fibrosis and cancer. Bruce L. Riser, et al. J Cell Commun Signal. 2015 Dec;9(4):327-339. PMC4715828, F5
Pathway figure: Model for gadolinium induced fibrosis
